Pathway: UMP biosynthesis via de novo pathway
Organism: Aliarcobacter butzleri (strain RM4018) (Arcobacter butzleri)

Class: Pyrimidine metabolism

Sub-pathway: (S)-dihydroorotate from bicarbonate
Step 2 of 3: Aspartate carbamoyltransferase catalytic subunit, gene pyrB (Abu_0261), UniProt A8ERG2, EC 2.1.3.2
  carbamoyl phosphate + L-aspartate = N-carbamoyl-L-aspartate + phosphate + H(+) [RHEA:20013]
  Function: Catalyzes the condensation of carbamoyl phosphate and aspartate to form carbamoyl aspartate and inorganic phosphate, the committed step in the de novo pyrimidine nucleotide biosynthesis pathway.
  Evidence for the pathway: by sequence model
